Adipose tissue dysfunction and its effects on tumor metabolism
Adipose tissue dysfunction and its effects on tumor metabolism. Jonathan Diedrich, et al. Horm Mol Biol Clin Investig. ;21(1):17-41. PMC4940190, F1

The proposed schematic of possible mechanisms of metabolic regulation of tumor cells by dysfunctional adipocytes in obesity The major consequence of obesity is adipose tissue inflammation and associated increases in circulating levels of lipolysis-generated lipids and pro-inflammatory cytokines and adipokines. Through paracrine, autocrine, and endocrine effects, adipocyte-derived factors activate metabolic pathways in tumor cells and facilitating growth and survival. Pathways of interest include the following: phosphoinositol 3-kinase (PI3-K) signaling cascade, hypoxia-inducible factor 1α (HIF-1α), increased glucose uptake and enhanced glycolysis, and the potentially oncogenic endoplasmic reticulum (ER stress) pathway. The stimulation of PI3-K pathway leads to downstream activation of Akt and mTOR, enhancing the transcription of genes involved in growth, proliferation and survival. PI3-K signaling can also activate c-MYC and lead to the induction of glycolytic genes. A potential crosstalk between the glycolysis pathway and the HIF-1α signaling axis potentiates HIF activity, and exacerbates the glycolytic and hypoxic phenotypes. HIF-1α signaling leads to the expression of miRNA-210, which disrupts mitochondrial integrity, affecting cellular metabolism. Additionally, FFA have the ability to disrupt mitochondrial and ER membrane integrity and cause mitochondrial dysfunction and ER stress. The interactions of the ER stress response protein, XBP-1, with HIF-1α drive the expression of HIF- and glycolysis-targeted genes. This adipocyte-driven dynamic network of events results in metabolic adaptation of tumor cells, implicating adiposity in tumor aggressiveness and chemoresistance to therapy. PI3K, phosphoinositide 3-kinase; AKT, protein kinase b; mTOR, mammalian target of rapamycin; c-MYC, myc proto-oncogene; HIF-1α, hypoxia-inducible factor 1; HK2, hexokinase 2; PKF, phosphofructokinase; GAPDH, glyceralaldehyde-3-phosphate dehydrogenase; PKM2, pyruvate kinase isoform; LDHα, lactate dehydrogenase; FFA, free fatty acids; miR-210, micro RNA 210.

Text mining of the figure suggests these Homo sapiens genes: LDHA, HK2, GAPDH, MIR210, MTOR, XBP1
